AMP phosphorylase
Rhea reaction RHEA:36991

Enzyme classification: EC 2.4.2.57, AMP phosphorylase
Equation: UMP + phosphate = alpha-D-ribose 1,5-bisphosphate + uracil
Left side:
- UMP [uridine 5'-monophosphate(2−)]: CHEBI:57865; formula C9H11N2O9P, charge -2; SMILES O=c1ccn([C@@H]2O[C@H](COP(=O)([O-])[O-])[C@@H](O)[C@H]2O)c(=O)[nH]1
- phosphate [hydrogenphosphate]: CHEBI:43474; formula HO4P, charge -2; SMILES O=P([O-])([O-])O
Right side:
- alpha-D-ribose 1,5-bisphosphate [α-D-ribose 1,5-bisphosphate(4−)]: CHEBI:68688; formula C5H8O11P2, charge -4; SMILES O=P([O-])([O-])OC[C@H]1O[C@H](OP(=O)([O-])[O-])[C@H](O)[C@@H]1O
- uracil: CHEBI:17568; formula C4H4N2O2, charge 0; SMILES O=c1cc[nH]c(=O)[nH]1
Reaction SMILES (left to right): O=C1C=CN([C@@H]2O[C@H](COP(=O)([O-])[O-])[C@@H](O)[C@H]2O)C(=O)N1.O=P([O-])([O-])O>>O=P([O-])([O-])OC[C@H]1O[C@H](OP(=O)([O-])[O-])[C@H](O)[C@@H]1O.O=C1C=CNC(=O)N1
Status: approved, chemically balanced.

Enzymes curated in Swiss-Prot (29 proteins, 28 organisms):
- Thermococcus kodakarensis (strain ATCC BAA-918 / JCM 12380 / KOD1) (Pyrococcus kodakaraensis (strain KOD1)): deoA, AMP phosphorylase (Q5JCX3; experimental; PMID:23065974)
- Archaeoglobus fulgidus (strain ATCC 49558 / DSM 4304 / JCM 9628 / NBRC 100126 / VC-16): AF_1342, AMP phosphorylase 2 (O28927; by sequence model); AF_1341, AMP phosphorylase 1 (O28928; by sequence model)
- Hyperthermus butylicus (strain DSM 5456 / JCM 9403 / PLM1-5): Hbut_0381, AMP phosphorylase (A2BJU0; by sequence model)
- Methanocaldococcus jannaschii (strain ATCC 43067 / DSM 2661 / JAL-1 / JCM 10045 / NBRC 100440) (Methanococcus jannaschii): MJ0667, AMP phosphorylase (Q58081; by sequence model)
- Methanocella arvoryzae (strain DSM 22066 / NBRC 105507 / MRE50): UNCMA_17660, AMP phosphorylase (Q0W5A8; by sequence model)
- Methanococcoides burtonii (strain DSM 6242 / NBRC 107633 / OCM 468 / ACE-M): Mbur_0255, AMP phosphorylase (Q12Z64; by sequence model)
- Methanococcus aeolicus (strain ATCC BAA-1280 / DSM 17508 / OCM 812 / Nankai-3): Maeo_0618, AMP phosphorylase (A6UUN0; by sequence model)
- Methanococcus maripaludis (strain C5 / ATCC BAA-1333): MmarC5_1346, AMP phosphorylase (A4FZL0; by sequence model)
- Methanococcus maripaludis (strain C6 / ATCC BAA-1332): MmarC6_0624, AMP phosphorylase (A9A6M7; by sequence model)
- Methanococcus maripaludis (strain C7 / ATCC BAA-1331): MmarC7_1329, AMP phosphorylase (A6VIW6; by sequence model)
- Methanococcus maripaludis (strain DSM 14266 / JCM 13030 / NBRC 101832 / S2 / LL): MMP0327, AMP phosphorylase (Q6M0E4; by sequence model)
- Methanococcus vannielii (strain ATCC 35089 / DSM 1224 / JCM 13029 / OCM 148 / SB): Mevan_1338, AMP phosphorylase (A6URW3; by sequence model)
- Methanocorpusculum labreanum (strain ATCC 43576 / DSM 4855 / Z): Mlab_0067, AMP phosphorylase (A2SPI9; by sequence model)
- Methanoculleus marisnigri (strain ATCC 35101 / DSM 1498 / JR1): Memar_0551, AMP phosphorylase (A3CSY4; by sequence model)
- Methanoregula boonei (strain DSM 21154 / JCM 14090 / 6A8): Mboo_0523, AMP phosphorylase (A7I5N0; by sequence model)
- Methanosarcina acetivorans (strain ATCC 35395 / DSM 2834 / JCM 12185 / C2A): MA_3242, AMP phosphorylase (Q8TL01; by sequence model)
- Methanosarcina barkeri (strain Fusaro / DSM 804): Mbar_A3188, AMP phosphorylase (Q466X0; by sequence model)
- Methanosarcina mazei (strain ATCC BAA-159 / DSM 3647 / Goe1 / Go1 / JCM 11833 / OCM 88) (Methanosarcina frisia): MM_0087, AMP phosphorylase (Q8Q0P9; by sequence model)
- Methanospirillum hungatei JF-1 (strain ATCC 27890 / DSM 864 / NBRC 100397 / JF-1): Mhun_2262, AMP phosphorylase (Q2FTS5; by sequence model)
- Methanothrix thermoacetophila (strain DSM 6194 / JCM 14653 / NBRC 101360 / PT) (Methanosaeta thermophila): Mthe_0462, AMP phosphorylase (A0B6C9; by sequence model)
- Natronomonas pharaonis (strain ATCC 35678 / DSM 2160 / CIP 103997 / JCM 8858 / NBRC 14720 / NCIMB 2260 / Gabara) (Halobacterium pharaonis): deoA, AMP phosphorylase (Q3IP82; by sequence model)
- Pyrococcus abyssi (strain GE5 / Orsay): deoA, AMP phosphorylase (Q9V163; by sequence model)
- Pyrococcus furiosus (strain ATCC 43587 / DSM 3638 / JCM 8422 / Vc1): PF1607, AMP phosphorylase (Q8U0I2; by sequence model)
- Pyrococcus horikoshii (strain ATCC 700860 / DSM 12428 / JCM 9974 / NBRC 100139 / OT-3): PH1598, AMP phosphorylase (O59251; by sequence model)
- Thermococcus gammatolerans (strain DSM 15229 / JCM 11827 / EJ3): TGAM_1786, AMP phosphorylase (C5A1L9; by sequence model)
- Thermococcus onnurineus (strain NA1): TON_1062, AMP phosphorylase (B6YWT7; by sequence model)
- Thermococcus sibiricus (strain DSM 12597 / MM 739): TSIB_0680, AMP phosphorylase (C6A2A0; by sequence model)
- Thermofilum pendens (strain DSM 2475 / Hrk 5): Tpen_0093, AMP phosphorylase (A1RWC3; by sequence model)

Literature: PMID:17303759, PMID:23065974
